RHEA:44224: 16-hydroxyhexadecanoate + ATP + CoA = 16-hydroxyhexadecanoyl-CoA + AMP + diphosphate

Participants:
- 16-hydroxyhexadecanoate: CHEBI:55329; formula C16H31O3, charge -1; SMILES O=C([O-])CCCCCCCCCCCCCCCO
- ATP [ATP(4−)]: CHEBI:30616; formula C10H12N5O13P3, charge -4; SMILES Nc1ncnc2c1ncn2[C@@H]1O[C@H](COP(=O)([O-])OP(=O)([O-])OP(=O)([O-])[O-])[C@@H](O)[C@H]1O
- CoA [coenzyme A(4−)]: CHEBI:57287; formula C21H32N7O16P3S, charge -4; SMILES CC(C)(COP(=O)([O-])OP(=O)([O-])OC[C@H]1O[C@@H](n2cnc3c(N)ncnc32)[C@H](O)[C@@H]1OP(=O)([O-])[O-])[C@@H](O)C(=O)NCCC(=O)NCCS
- 16-hydroxyhexadecanoyl-CoA [16-hydroxyhexadecanoyl-CoA(4−)]: CHEBI:84207; formula C37H62N7O18P3S, charge -4; SMILES CC(C)(COP(=O)([O-])OP(=O)([O-])OC[C@H]1O[C@@H](n2cnc3c(N)ncnc32)[C@H](O)[C@@H]1OP(=O)([O-])[O-])[C@@H](O)C(=O)NCCC(=O)NCCSC(=O)CCCCCCCCCCCCCCCO
- AMP [adenosine 5'-monophosphate(2−)]: CHEBI:456215; formula C10H12N5O7P, charge -2; SMILES Nc1ncnc2c1ncn2[C@@H]1O[C@H](COP(=O)([O-])[O-])[C@@H](O)[C@H]1O
- diphosphate [diphosphate(3−)]: CHEBI:33019; formula HO7P2, charge -3; SMILES O=P([O-])([O-])OP(=O)([O-])O
Reaction SMILES (left to right): O=C([O-])CCCCCCCCCCCCCCCO.NC1=NC=NC2=C1N=CN2[C@@H]1O[C@H](COP(=O)([O-])OP(=O)([O-])OP(=O)([O-])[O-])[C@@H](O)[C@H]1O.CC(C)(COP(=O)([O-])OP(=O)([O-])OC[C@H]1O[C@@H](N2C=NC3=C2N=CN=C3N)[C@H](O)[C@@H]1OP(=O)([O-])[O-])[C@@H](O)C(=O)NCCC(=O)NCCS>>CC(C)(COP(=O)([O-])OP(=O)([O-])OC[C@H]1O[C@@H](N2C=NC3=C2N=CN=C3N)[C@H](O)[C@@H]1OP(=O)([O-])[O-])[C@@H](O)C(=O)NCCC(=O)NCCSC(=O)CCCCCCCCCCCCCCCO.NC1=NC=NC2=C1N=CN2[C@@H]1O[C@H](COP(=O)([O-])[O-])[C@@H](O)[C@H]1O.O=P([O-])([O-])OP(=O)([O-])O
Status: approved, chemically balanced.
Gene Ontology function: GO:0004467 long-chain fatty acid-CoA ligase activity
Cross-references: MetaCyc RXN-16389
Specific form of: a long-chain fatty acid + ATP + CoA = a long-chain fatty acyl-CoA + AMP + diphosphate (RHEA:15421)

Enzymes curated in Swiss-Prot (2 proteins, 1 organisms):
- Mycobacterium tuberculosis (strain ATCC 25618 / H37Rv): fadD6, Medium/long-chain-fatty-acid--CoA ligase FadD6 (O05307; physiological direction left-to-right; experimental; PMID:15984864); fadD19, Medium/long-chain-fatty-acid--CoA/3-oxocholest-4-en-26-oate--CoA ligase (P9WQ51; physiological direction left-to-right; experimental; PMID:15984864)

Literature: PMID:15984864
